lats2 (ZFIN:ZDB-GENE-050119-6)
GO-CAM causal activity model. Organism: Danio rerio.

Annotated activities:
- lats2 acts causally upstream of or within convergent extension involved in gastrulation [mutant phenotype: PMID 19842174]